Organism: Bacillus amyloliquefaciens FZB42
Source: RegPrecise 3
Regulator type: RNA regulatory element
Size: 9 genes in 3 operons
Method: comparative genomics reconstruction; positions are relative to the first gene's start codon

Regulated operons:
- leuS. Element: GATAAGAACAGTGAA... at -323 (score 132.7). Genes: leuS (RBAM_027250): Leucyl-tRNA synthetase (EC 6.1.1.4).
- ilvB-ilvH-ilvC-leuA-leuB-leuC-leuD. Element: ATAAAAAGCGCAGAA... at -303 (score 118.6). Genes: ilvB (RBAM_025370): Acetolactate synthase large subunit (EC 2.2.1.6); ilvH (RBAM_025360): Acetolactate synthase small subunit (EC 2.2.1.6); ilvC (RBAM_025350): Ketol-acid reductoisomerase (EC 1.1.1.86); leuA (RBAM_025340): 2-isopropylmalate synthase (EC 2.3.3.13); leuB (RBAM_025330): 3-isopropylmalate dehydrogenase (EC 1.1.1.85); leuC (RBAM_025320): 3-isopropylmalate dehydratase large subunit (EC 4.2.1.33); leuD (RBAM_025310): 3-isopropylmalate dehydratase small subunit (EC 4.2.1.33).
- yvbW. Element: ATAAAACACTGTGAA... at -302 (score 106.9). Genes: yvbW (RBAM_031370): Amino acid permease.

Regulon: T-box(Leu) regulon
Biological process: Amino acid metabolism
Effector: Leu-tRNA
Regulator family: RF00230
Regulog: T-box(Leu) - Bacillales
